15-Deoxy-Delta12,14-PGJ2
KEGG compound C14717
Also called: 15-Deoxy-Delta12,14-prostaglandin J2; 15-Deoxy-PGJ2

Properties
  Formula: C20H28O3
  Exact mass: 316.2038
  Mol weight: 316.43

Reactions
  Delta-12-Prostaglandin J2 <=> 15-Deoxy-Delta12,14-PGJ2 + H2O (R07067)

Pathways
  Arachidonic acid metabolism (map00590)

Classification
  Lipids > FA  Fatty acyls > FA03 Eicosanoids > FA0301 Prostaglandins

Cross-references
  PubChem: 17395716
  LIPIDMAPS: LMFA03010021
  NIKKAJI: J2.788.586A
